3-Ketopimelyl-CoA (cpd04104) in ModelSEED biochemistry

formula C28H39N7O20P3S, charge -5, mass 919.0; SMILES CC(C)(COP(=O)([O-])OP(=O)([O-])OC[C@H]1O[C@@H](n2cnc3c(N)ncnc32)[C@H](O)[C@@H]1OP(=O)([O-])[O-])[C@@H](O)C(=O)NCCC(=O)NCCSC(=O)CC(=O)CCCC(=O)[O-]; InChIKey KJXFOFKTZDJLMQ-UYRKPTJQSA-I

Synonyms: 3'-phosphonatoadenosine 5'-{3-[(3R)-4-{[3-({2-[(6-carboxylato-3-oxohexanoyl)sulfanyl]ethyl}amino)-3-oxopropyl]amino}-3-hydroxy-2,2-dimethyl-4-oxobutyl] diphosphate}; 3-Oxopimeloyl-CoA; 3-ketopimeloyl-CoA; 3-oxo-6-carboxyhexanoyl-CoA; 3-oxopimeloyl-CoA; 3-oxopimelyl-CoA

KEGG C06715; MetaCyc 3-OXOPIMELOYL-COA; ChEBI 57350; BiGG 3opimcoa

Formed in:
- NAD + 3-Hydroxypimelyl-CoA <=> NADH + H+ + 3-Ketopimelyl-CoA (rxn03617, EC 1.1.1.259)
Consumed in:
- CoA + 3-Ketopimelyl-CoA <=> Acetyl-CoA + Glutaryl-CoA (rxn03866, EC 2.3.1.-)